WNT canonical pathway
Signalling relations curated in SPIKE. Organism: Homo sapiens.

- Upstream: SFRP2 inhibits (-) WNT canonical pathway by transcription regulation. In the lens placode [Machon 2010, PMID 20027618]
- Upstream: SFRP1 inhibits (-) WNT canonical pathway. In the lens placode [Machon 2010, PMID 20027618]
- Downstream: WNT canonical pathway inhibits (-) PAX6 by transcription regulation. In the lens placode [Smith 2005, PMID 16102745]